# PEX10 (peroxisomal biogenesis factor 10)

Organism: Homo sapiens
Source: UbiBrowser, known E3 ligase substrates

E3 family: RING

Substrates (1):
- PEX5 (peroxisomal biogenesis factor 5): PMID 22199232
